Phenylpropanoid biosynthesis in Pseudomonas putida
Subsystem of Nogales2020 - Genome-scale metabolic network of Pseudomonas putida (iJN1462) (BioModels BIOMD0000001093), a genome-scale metabolic model of Pseudomonas putida. It holds 4 reactions and 2 genes.
The model assigns no subsystems; reactions are grouped by the KEGG pathway of their KEGG reaction, so a group may be only a fragment of its pathway.

1. Feruloyl coenzyme A synthetase  AMP forming (CAFFCOA), EC 6.2.1.12
   3,4-Dihydroxy-trans-cinnamate + ATP + CoA -> AMP + Caffeoyl-CoA + Diphosphate  (cytosol)
   Genes: fcs [PP_3356]
   Rhea 36300, 36302; KEGG R01943; MetaNetX MNXR96446

2. Coniferyl aldehyde dehydrogenase (COALDDH), EC 1.2.1.68
   Coniferyl aldehyde + H2O + NAD+ -> Ferulate + 2 H+ + NADH  (cytosol)
   Genes: calB [PP_5120]
   Rhea 23968, 23970; KEGG R05700; MetaNetX MNXR96813

3. Feruloyl coenzyme A synthetase  AMP forming (FERULCOAS), EC 6.2.1.12, 6.2.1.34
   ATP + CoA + Ferulate -> AMP + Feruloyl-CoA + Diphosphate  (cytosol)
   Genes: fcs [PP_3356]
   Rhea 36252, 36251; KEGG R02194; MetaNetX MNXR99582

4. 4-Coumarate:Coa Ligase (AMP-Forming) (4CMCOAS), EC 6.2.1.12
   Trans 4 Hydroxycinnamate + ATP + CoA -> AMP + P coumaroyl CoA C30H38N7O18P3S1 + Diphosphate  (cytosol)
   Genes: fcs [PP_3356]
   Rhea 19641, 19642; KEGG R01616; MetaNetX MNXR94998